A lipid-related gene of Danio rerio (LIPID MAPS Proteome Database).

GO function: galactosyltransferase activity (IEA)
GO process: protein glycosylation (IEA)
GO component: Golgi apparatus (IEA); integral component of membrane (IEA)
Domains: Glycosyl transferase, family 31

This is b3gnt5b, UDP-GlcNAc:betaGal beta-1,3-N-acetylglucosaminyltransferase 5b (Danio rerio).